Adh7, alcohol dehydrogenase 7 (class IV), mu or sigma polypeptide (Mus musculus)
============================================================

Lipid-related gene in the LIPID MAPS Proteome Database (LMP002538). Gene ID 11529. UniProt Q64437.

Synonyms: AI325182; Adh-3; Adh-3e; Adh-3t; Adh3; Adh3-e; Adh3-t; Adh4; Adt-1
Map Location: 3 G3 3 64.13 cM
EC Number: 1.1.1.1
Catalytic Activity: An alcohol + NAD(+) = an aldehyde or ketone + NADH.
Cofactor: Name=Zn(2+); Xref=ChEBI:CHEBI:29105; Evidence={ECO:0000250}; Note=Binds 2 Zn(2+) ions per subunit. {ECO:0000250};
Function: Could function in retinol oxidation for the synthesis of retinoic acid, a hormone important for cellular differentiation.
Similarity: Belongs to the zinc-containing alcohol dehydrogenase family. Class-IV subfamily. {ECO:0000305}.
Subcellular Location: Cytoplasm.
Subunit: Homodimer.
Tissue Specificity: High expression in the stomach mucosa. Lower expression in eye, thymus, skin and ovary. Very low expression in small intestine, liver and uterus.
KEGG pathways: Chemical carcinogenesis; Drug metabolism - cytochrome P450; Glycolysis / Gluconeogenesis
GO function: alcohol dehydrogenase activity, zinc-dependent (IEA); alcohol dehydrogenase (NAD) activity (IDA); aldehyde oxidase activity (IEA); ethanol binding (IEA); oxidoreductase activity (TAS); retinol binding (IEA); retinol dehydrogenase activity (IDA); zinc ion binding (IEA)
GO process: ethanol catabolic process (IMP); ethanol oxidation (IEA); extracellular negative regulation of signal transduction (IEA); fatty acid omega-oxidation (IEA); response to bacterium (IEA); response to ethanol (IEA); retinoic acid metabolic process (IMP); retinol metabolic process (IMP)
GO component: cytoplasm (IEA); extracellular region (IEA); intracellular (IDA)
Domains: Alcohol dehydrogenase GroES-like; Alcohol dehydrogenase family, zinc-type, class-IV subfamily; Alcohol dehydrogenase superfamily, zinc-type; Alcohol dehydrogenase, C-terminal; Alcohol dehydrogenase, zinc-type, conserved site; GroES (chaperonin 10)-like; NAD(P)-binding domain